Reaction: Heparan sulfate, degradation product 6 (MNXM11774) + H2O (WATER) = Heparan sulfate, degradation product 7 (MNXM11775) + sulfate (MNXM58)
Not balanced or not checked.
Compounds:
- Heparan sulfate, degradation product 6 (MNXM11774; biggM:hs_deg6)
- H2O (WATER; mnx:WATER), H2O, charge 0, SMILES [H]O[H]
- Heparan sulfate, degradation product 7 (MNXM11775; biggM:hs_deg7)
- sulfate (MNXM58; chebi:16189), O4S, charge -2, SMILES O=S(=O)([O-])[O-]

The same reaction in each source database:
- BiGG: H+ + Heparan sulfate, degradation product 7 + Sulfate = H2O H2O + Heparan sulfate, degradation product 6

Names: Heparan-N-sulfatase, lysosomal

Source identifiers: BiGG HS2ly
MetaNetX MNXR100706
